hsa-miR-3924
Mus musculus, miRTarBase

Content: experimentally tested microRNA to target interactions; genes are those of the organism named

Weak evidence from HITS-CLIP聽, PMID 24038734 (1):
- Tmem106b (transmembrane protein 106B)
